Ecdysteroids-22P (cpd36927) in ModelSEED biochemistry

formula C23H33O7PR3, charge -1; SMILES *CC[C@@H](OP(=O)([O-])O)[C@@H](*)[C@H]1CC[C@@]2(O)C3=C(CC[C@]12C)[C@@]1(C)C[C@H](*)[C@H](O)C[C@H]1C(=O)C3

Synonyms: an ecdysteroid 22-phosphate

MetaCyc Ecdysteroids-22P

Formed in:
- ATP + Ecdysteroids <=> ADP + Ecdysteroids-22P (rxn41666)
Consumed in:
- H2O + Ecdysteroids-22P <=> Phosphate + H+ + Ecdysteroids (rxn43972)